Pathway: lipopolysaccharide biosynthesis
Organism: Citrifermentans bemidjiense (strain ATCC BAA-1014 / DSM 16622 / JCM 12645 / Bem) (Geobacter bemidjiensis)

Class: Bacterial outer membrane biogenesis

Member: 2-dehydro-3-deoxyphosphooctonate aldolase, gene kdsA (Gbem_1601), UniProt B5E8N4, EC 2.5.1.55
  D-arabinose 5-phosphate + phosphoenolpyruvate + H2O = 3-deoxy-alpha-D-manno-2-octulosonate-8-phosphate + phosphate [RHEA:14053]
  Location: Cytoplasm
  Evidence for the pathway: by sequence model
Member: 3-deoxy-manno-octulosonate cytidylyltransferase, gene kdsB (Gbem_1599), UniProt B5E8N2, EC 2.7.7.38
  3-deoxy-alpha-D-manno-oct-2-ulosonate + CTP = CMP-3-deoxy-beta-D-manno-octulosonate + diphosphate [RHEA:23448]
  Location: Cytoplasm
  Evidence for the pathway: by sequence model
